Organism: Homo sapiens
Source: UniProt family, family

Members (4):
FAM3A, FAM3B, FAM3C, FAM3D

Category: FAM3